Regulator: PROC
Type: protein
Organism: Homo sapiens
Identifier: P04070
Protein name: Vitamin K-dependent protein C

Targets:
- PROC down-regulates the activity of F5 by cleavage at Arg334, Lys1022, Arg707, Arg534. PMID 7989361, PMID 29880919
- PROC down-regulates the activity of F7 by cleavage. PMID 29880919